Formate hydrogenlyase transcriptional activator (fhlA, b2731, UniProt P19323)

Organism: Escherichia coli K-12 MG1655
General function: transcription, DNA-templated
Specific function: Required for induction of expression of the formate dehydrogenase H and hydrogenase-3 structural genes.

Gene Ontology
Function: ATP binding; intracellular; phosphorelay response regulator activity; phosphorelay signal transduction system; regulation of transcription, DNA-templated; sequence-specific DNA binding; sequence-specific DNA binding transcription factor activity; transcription regulatory region DNA binding; transcription, DNA-templated